Curated model of A. baumannii ATCC 19606 (BioModels MODEL2406250008): Glycolysis / Gluconeogenesis; rn00620 Pyruvate metabolism; rn01100 Metabolic pathways; rn01110 Biosynthesis of secondary metabolites; rn01120 Microbial metabolism in diverse environments
Organism: Acinetobacter baumannii ATCC 19606 = CIP 70.34 = JCM 6841
2 reactions and 5 genes.

- (S)-Lactate + NAD+ <=> Pyruvate + NADH + H+ in the cytoplasm. (S)-Lactate:NAD+ oxidoreductase (EC 1.1.1.27), encoded by PROKKA_02376.
- Acetaldehyde + NAD+ + 2 H2O => NADH + Acetate + H+ in the cytoplasm. Acetaldehyde:NAD+ oxidoreductase (EC 1.2.1.3, 1.2.1.5), encoded by PROKKA_03701 or PROKKA_02119 or PROKKA_02541 or PROKKA_00219.

Genes: PROKKA_02376, PROKKA_03701, PROKKA_02119, PROKKA_02541, PROKKA_00219